TGFB signaling
Signals Controlling Un-Differentiated States in Embryonic Stem and Cancer Cells: Role of the Phosphatidylinositol 3′ Kinase Pathway. Daniel Voskas, et al. J Cell Physiol. 2014 Oct;229(10):1312-1322. PMC4258093, Fig 5

TGF-β signaling. The pathway is activated when aTGF-β superfamily ligand binds to a TGF-β type II receptor dimer, which recruits and phosphorylates a type I receptor dimer forming a hetero-tetrameric complex with the ligand. The type I receptor goes on to phosphorylate R-Smads. Phosphorylated R-SMADs have a high affinity for the effector protein, coSMAD, and consequently forms a complex with coSMAD. R-SMAD/coSMAD complexes accumulate and enter the nucleus where they activate transcription.

Text mining of the figure suggests these Homo sapiens genes: TGFB3, TGFB1, TGFB2
